# aromatic amino acid transport protein AroP2 (aroP2, PA0866)

Organism: Pseudomonas aeruginosa PAO1
Location: Cytoplasmic Membrane
General function: transport, transmembrane transport, amino acid transport, amino acid transmembrane transport
Specific function: amino acid transmembrane transporter activity

## Reactions
L-cysteine[cytosol] => L-cysteine[periplasm]

## Gene Ontology
Component: membrane; integral component of membrane
Function: amino acid transmembrane transporter activity
Process: transport; transmembrane transport; amino acid transport; amino acid transmembrane transport